Organism: Homo sapiens

Regulation collected from pathway and interaction resources:
CD33 (Myeloid cell surface antigen CD33) acts on [this gene product] [Cellinker; PMID 32589946]
AR (Androgen receptor) regulates transcription of [this gene product] [HTRIdb; PMID 20610535]

Intercellular roles and location: adhesion, cell adhesion, cell surface, ecm, intracellular, plasma membrane, plasma membrane transmembrane, secreted, transmembrane, transmembrane predicted

Target: KIRREL3
Identifier: Q8IZU9
Protein name: Kin of IRRE-like protein 3